RPL12P32 (Homo sapiens): relations recorded in Comparative Toxicogenomics Database

RPL12P32 is affected by chloropicrin [PMID 26352163]; isobutanol [PMID 29432896]; temozolomide [PMID 31758290]; tunicamycin [PMID 29453283].